Relations of Homo sapiens RDH8 in Recon X, through Pathway Commons
Pathway Commons derived these pairs by rule from the database's reactions. Any PMIDs belong to those reactions, and may not test the pair.

RDH8 catalyses a step that follows the step catalysed by BCO1 [PMID 1503811, 10753906, 10799297, 11401432, 12226107, 12372410 and 6 more]; PNPLA4 [PMID 1503811, 12226107, 12372410, 12407145, 15258582, 15322982 and 1 more].
RDH8 catalyses a step that precedes the step catalysed by LRAT [PMID 1503811, 12226107, 12372410, 12407145, 14596594, 15258582 and 2 more]; SULT2A1 [PMID 1588921, 10049998, 16399349].
RDH8 controls consumption of all-trans-retinol [PMID 1503811, 12226107, 12372410, 12435598, 15258582, 15322982]; androst-4-ene-3,17-dione [PMID 10049998]; retinal [PMID 1503811, 12226107, 12372410, 12407145, 12435598, 15258582 and 1 more]; retinol [PMID 1503811, 12226107, 12372410, 12407145, 15258582, 15322982]; testosterone [PMID 10049998].
RDH8 controls production of all-trans-retinol [PMID 1503811, 10753906, 12226107, 12372410, 12435598, 15258582 and 2 more]; androst-4-ene-3,17-dione [PMID 10049998]; retinal [PMID 1503811, 12226107, 12372410, 12407145, 12435598, 15258582 and 1 more]; retinol [PMID 1503811, 12226107, 12372410, 12407145, 15258582, 15322982]; testosterone [PMID 10049998].